Relations of Homo sapiens LENG9 in Comparative Toxicogenomics Database, through Pathway Commons

LENG9 is affected by Lactic Acid [PMID 30851411]; aristolochic acid A [PMID 33212167]; cisplatin [PMID 27392435]; iron dichloride [PMID 35984750]; niclosamide [PMID 36318118]; perfluorononanoic acid [PMID 32588087]; urethane [PMID 28818685].